Pathway figure: Carbohydrate Modifications of Neoandrographolide for Improved Reactive Oxygen Species-Mediated Apoptosis through Mitochondrial Pathway in Colon Cancer
Paper: Carbohydrate Modifications of Neoandrographolide for Improved Reactive Oxygen Species-Mediated Apoptosis through Mitochondrial Pathway in Colon Cancer. Venu Sharma, et al. ACS Omega. 2019 Dec 10;4(24):20435-20442. PMC6906770, SF2
Possible Homo sapiens genes, matched automatically to the figure's text: ERCC8, CSH1, HSPA9, ALB, FBF1, A1BG, SNTB1, ANIB1, ALLC, AIC

Caption: . 1,3-Diol Protection of Neoandrographolide: (a) 2,2-Dimethoxypropane (0.12 mmol)/(b) Benzaldehyde Dimethyl Acetal (0.12 mmol)/(c) p-Methoxybenzaldehyde Dimethyl Acetal (0.12 mmol), RT.
